Pathway figure: Neutrophil granule proteins in orchestrating inflammation and immunity
Paper: Roles of neutrophil granule proteins in orchestrating inflammation and immunity. Amira Othman, et al. FEBS J. 2022 Jul;289(14):3932-3953. PMC9546106, F2
Text mining of the figure suggests these Homo sapiens genes: TLR9, SYK, RAC2, DOCK2, HCK, FGR

Caption: Major signaling pathways regulating neutrophil degranulation. Ligation of GPCRs, Fc receptors, or the phagocytic β2‐integrin Mac‐1/CR3 triggers degranulation through multiple, partially overlapping downstream signaling pathways, converging on activation of Rac2, and increasing intracellular calcium. Rac2 is activated through GPCR‐activated guanine nucleotide exchange factors or the SFK (Src family of tyrosine kinases)‐Syk‐DOCK2 pathway following ligation of Fcγ receptors. Calcium signaling is driven by influx of extracellular calcium via DAG/PKC‐regulated SOCs or calcium release from intracellular stores via the IP3 receptor. Chemokine binding to GPCRs leads to direct binding of β‐arrestins to the receptor, which along with the Src‐family kinases Hck or Fgr translocate to the azurophilic and SG, respectively. Activation of TLR9 in the endosome also triggers degranulation through NF‐κB/iNOS‐mediated activation of Hck. DOCK‐2‐Rac2 signaling induces actin remodeling and granule transport from the cytosol to the plasma membrane. Fusion of granules with the plasma membrane is governed by calcium‐dependent formation of SNARE complexes, consisting of granule VAMPs and cognate SNAPs/syntaxins on the plasma membrane. The Rab GTPase, Rab5, expressed on a subset of azurophilic granules, mediates their fusion with endosomes. AG, azurophilic (primary) granules; IP3R, IP3 receptor; SG, secretory (secondary) granules.
